MNXR171969: reaction in the MetaNetX namespace

Reaction: N(1)-methylpseudouridine(1248) in human 18S rRNA (MNXM1090338) + S-adenosyl-L-methionine (MNXM1363767) = N(1)-methyl-N(3)-[(3S)-3-amino-3-carboxypropyl]pseudouridine(1248) in human 18S rRNA (MNXM1091224) + S-methyl-5'-thioadenosine (MNXM1101977)
Not balanced or not checked.

The same reaction in each source database:
- Rhea 63292: N(1)-methylpseudouridine(1248) in human 18S rRNA + S-adenosyl-L-methionine = N(1)-methyl-N(3)-[(3S)-3-amino-3-carboxypropyl]pseudouridine(1248) in human 18S rRNA + S-methyl-5'-thioadenosine + H(+)
